Caption: ROS and RNS generation in neurons during ischemic stroke.Ischemic stroke induces ATP depletion, triggering massive glutamate release that activates NMDA receptors and ultimately leads to calcium ion influx. Ca2+ Overload induces mitochondrial electron transport chain dysfunction and electron leakage, directly generating the O2•-. Concurrently, Ca2+ activates NADPH oxidase, which consumes oxygen to produce O2•-. Furthermore, Ca2+-activated proteases promote the conversion of XDH to XO. XO utilizes hypoxanthine and oxygen to react and generate O2•-. H2O2 and Fe2+ react via the Fenton reaction to produce the highly destructive •OH. In the reactive nitrogen pathway, the Ca2+-calmodulin complex activates neuronal nNOS to produce ˙NO. ˙NO rapidly combines with O2•- to form the potent oxidant and nitrating agent, ONOO−. To counter this oxidative stress, cells activate a multi-tiered defense system: 1) SOD catalyzes the conversion of O2•- to H2O2. 2) G6PD generates NADPH, which is then used by GR to regenerate reduced GSH from oxidized glutathione. This regenerated GSH is consumed by GPx to decompose H2O2 into H2O, collectively maintaining cellular redox homeostasis. When these defense systems are overwhelmed, accumulated ROS and RNS attack critical cellular structures: lipid peroxidation of cell membranes; denaturing and inactivating proteins; causing DNA fragmentation; promoting mitochondrial apoptosis and activating the endoplasmic reticulum UPR. Together, these processes drive neuronal damage and apoptosis.ROS, Reactive oxygen species; RNS, Reactive nitrogen species; O2•-, Superoxide anion; H2O2, Hydrogen peroxide; •OH, Hydroxyl radical; NO, Nitric oxide; ONOO−, Peroxynitrite anion; nNOS, Neuronal nitric oxide synthase; XDH, Xanthine dehydrogenase; XO, Xanthine oxidase; UPR, Unfolded protein response. SOD, Superoxide dismutase; G6PD, Glucose-6-phosphate dehydrogenase; GR, Glutathione reductase; GSH, Glutathione; GSSG, Glutathione disulfide; GPx, Glutathione peroxidase
Paper: Role of mitochondria transmission in ischemic stroke: Friend or foe?. Lan Yang, et al. Redox Biol. 2025 Nov;87(NA). PMC12492026, F1
Pathway figure: ROS and RNS generation in neurons during ischemic stroke
